Ear6 (MGI:MGI:1890463)
Organism: Mus musculus
Type: Gene Ontology causal activity model

Annotated activities:
- Ear6 has RNA nuclease activity [direct assay: PMID 11331942]